[Ribosomal protein S12]-3-thioaspartate (cpd31325) in ModelSEED biochemistry

formula C5H5N2O4R2S, charge -1, mass 0.0; SMILES *NC(=O)[C@@H](NC(*)=O)C(S)C(=O)[O-]

KEGG C20757

Formed in:
- S-Adenosyl-L-methionine + Peptide L-aspartate + S-donor <=> L-Methionine + 5'-Deoxyadenosine + [Ribosomal protein S12]-3-thioaspartate (rxn40399)
Consumed in:
- S-Adenosyl-L-methionine + [Ribosomal protein S12]-3-thioaspartate <=> S-Adenosyl-homocysteine + H+ + [Ribosomal protein S12]-3-methylthioaspartate (rxn40400)